One subsystem of iKS1317 (BioModels BIOMD0000001087), a genome-scale metabolic model of an unnamed organism: 1 reaction and 1 gene.
The model assigns no subsystems; reactions are grouped by the KEGG pathway of their KEGG reaction, so a group may be only a fragment of its pathway.

1. aldehyde dehydrogenase (formaldehyde, NAD), EC 1.2.1.46
   Formaldehyde + H2O + Nicotinamide adenine dinucleotide => Formate + 2 H+ + Nicotinamide adenine dinucleotide - reduced  (cytoplasm)
   Genes: 2SCD60.21c [SCO4055]
   Rhea 16428; KEGG R00604; MetaNetX MNXR82471

Subsystem: Chloroalkane and chloroalkene degradation